hsa-miR-6779-3p
Mus musculus, miRTarBase

Content: experimentally tested microRNA to target interactions; genes are those of the organism named

Weak evidence from HITS-CLIP聽, PMID 24038734 (1):
- Tnfrsf10b (tumor necrosis factor receptor superfamily, member 10b)
